Relations of Homo sapiens HSPD1P6 in Comparative Toxicogenomics Database, through Pathway Commons
Gene-to-gene relations here were derived automatically, often by joining two papers through a shared chemical. They need not mean that one gene acts on the other.

HSPD1P6 has its expression controlled by INS [PMID 28628672].
HSPD1P6 is affected by 3-isobutyl-1-methyl-7H-xanthine [PMID 28628672]; 4,4'-sulfonyldiphenol [PMID 28628672]; bisphenol A [PMID 28628672]; bisphenol F [PMID 28628672]; dexamethasone [PMID 28628672]; ethylparaben [PMID 37690743]; indometacin [PMID 28628672].